Rpl35a (MGI:MGI:1928894)
GO-CAM causal activity model. Organism: Mus musculus.

Other statements:
- Rpl35a (located in mitochondrion) [high throughput direct assay: PMID 18614015]